References for The Synthetic Porphyrin Box Monosaccharide Transporter (PB-MT) Family (TC 1.D.199)

Benke, B.P., P. Aich, Y. Kim, K.L. Kim, M.R. Rohman, S. Hong, I.C. Hwang, E.H. Lee, J.H. Roh, and K. Kim. (2017). Iodide-Selective Synthetic Ion Channels Based on Shape-Persistent Organic Cages. J. Am. Chem. Soc. 139: 7432-7435.
Jung, M., H. Kim, K. Baek, and K. Kim. (2008). Synthetic ion channel based on metal-organic polyhedra. Angew Chem Int Ed Engl 47: 5755-5757.
Lee, H.G., A. Dhamija, C.K. Das, K.M. Park, Y.T. Chang, L.V. Schäfer, and K. Kim. (2022). Synthetic Monosaccharide Channels: Size-Selective Transmembrane Transport of Glucose and Fructose Mediated by Porphyrin Boxes. Angew Chem Int Ed Engl e202214326. [Epub: Ahead of Print]